Pathway figure: TOR Signaling Pathway in Cardiac Aging and Heart Failure
Paper: TOR Signaling Pathway in Cardiac Aging and Heart Failure. Nastaran Daneshgar, et al. Biomolecules. 2021 Feb;11(2):168. PMC7911348, F1
Automatic matches of the figure's words to Homo sapiens gene names (unchecked): ATG13, ULK1, DEPTOR, EIF4E
Automatic matches of the figure's words to Mus musculus gene names (unchecked): Atg13, Ulk1, Deptor, Eif4e

Caption: (a) mTORC1 signaling; (b) mTORC1 signaling in aging and cardiac aging modulated by Rapamycin and/or Caloric restriction.
